# Cefazolin (USP)
KEGG drug D02299

Properties:
Formula: C14H14N8O4S3
Exact mass: 454.0300
Mol weight: 454.52

Efficacy:
Antibacterial, Cell wall biosynthesis inhibitor

Targets:
penicillin binding protein

Pathways of the targets:
Peptidoglycan biosynthesis (ko00550)

Class:
Antibacterial
DG01710  beta-Lactam antibiotic
DG01714  Cephalosporin skeleton group
DG01488  Cephem
DG01774  First-generation cephalosporin

Classification:
Anatomical Therapeutic Chemical (ATC) classification > J ANTIINFECTIVES FOR SYSTEMIC USE > J01 ANTIBACTERIALS FOR SYSTEMIC USE > J01D OTHER BETA-LACTAM ANTIBACTERIALS > J01DB First-generation cephalosporins > J01DB04 Cefazolin
Drug groups > Antibacterial > DG01710  beta-Lactam antibiotic > DG01714  Cephalosporin skeleton group > DG01488  Cephem > DG00550  Cefazolin
Drug groups > Antibacterial > DG01774  First-generation cephalosporin > DG00550  Cefazolin
Antimicrobials > Antibacterials > Cell wall biosynthesis inhibitor, beta-lactam > First-generation cephalosporin

Comment:
Same as: C06880
ATC code: J01DB04
Chemical structure group: DG00550
Product (DG00550): D00905<JP/US> D02226<JP>

Cross-references:
CAS: 25953-19-9
PubChem: 7849358
ChEBI: 474053
LigandBox: D02299
NIKKAJI: J17.146H
